L-amino-acid oxidase (EC 1.4.3.2): catalytic mechanism

L-aminoacid oxidase is a dimeric flavoprotein. it uses a non-covalently bound FAD cofactor in catalysing the stereospecific oxidative deamination of an L-amino acid substrate to an alpha ketoacid, forming ammonia and hydrogen peroxide. The enzyme shows a marked preference for hydrophobic amino acids including phenylalanine, tryptophan, tyrosine and leucine.
Reference protein: L-amino-acid oxidase,  (P81382) of Calloselasma rhodostoma (Malayan pit viper) (Agkistrodon rhodostoma)
Reaction: water (CHEBI:15377) + dioxygen (CHEBI:15379) + L-alpha-amino acid zwitterion (CHEBI:59869) => ammonium (CHEBI:28938) + hydrogen peroxide (CHEBI:16240) + 2-oxo monocarboxylic acid anion (CHEBI:35179)

Catalytic residues:
- His241 (His223 in PDB 1f8r chain A, CATH 1.10.405.10): proton acceptor, proton donor
- Lys344 (Lys326 in PDB 1f8r chain A, CATH 3.90.660.10): proton acceptor

Mechanism proposal 1 (rating 3 of 3): The non-covalently bound FAD is first reduced to FADH2 with oxidation of the amino acid to an imino acid. Non-enzymatic hydrolysis at the imine centre leads to the elimination of ammonia and formation of an alpha-ketoacid. The mechanism is thought to involve a base for the abstraction of a proton from the amino group of the substrate and subsequent transfer of a hydride from the alpha carbon to the N5 of the isoalloxazine ring of FAD to form the imino intermediate.
Step 1. His223 acts as a base to deprotonate the amine group of the amino acid substrate.
Step 2. Once depronated the substrate is activated for hydride transfer from the alpha-C atom to the N5 of FAD, forming the imine intermediate.
Step 3. The presence of a structurally conserved water molecule and lysine residue suggest a possible role for Lys326 in activating the water for hydrolysis of the intermediate. The intermediate is subject to nucleophilic attack by the water, while the imine accepts a proton.
Step 4. In an inferred hydrolysis step there is movement of electrons from the hydroxyl lone pair, causing elimination of ammonia and forming the product. Following hydrolysis there is an oxidative half reaction in which the cofactor FADH- is reoxidised to FAD by molecular oxygen.
Chemical components: bimolecular nucleophilic addition, elimination (not covered by the Ingold mechanisms), native state of cofactor regenerated, overall product formed, hydride transfer, aromatic bimolecular nucleophilic addition, overall reactant used, intermediate formation, proton transfer
References: The structure of L-amino acid oxidase reveals the substrate trajectory into an enantiomerically conserved active site (PMID:10944103); Crystal Structure of LAAO from Calloselasma rhodostoma with an l-Phenylalanine Substrate: Insights into Structure and Mechanism (PMID:17046020)
